Schematic diagram illustrating potential mechanisms involved in the synergistic activation of cAMP signaling pathway by NO and IM
Irsogladine maleate potentiates the effects of nitric oxide on activation of cAMP signalling pathways and suppression of mesangial cell mitogenesis. J Yao, et al. Br J Pharmacol. 2007 Jun;151(4):457-466. PMC2013962, Figure 8

Schematic diagram illustrating potential mechanisms involved in the synergistic activation of cAMP signaling pathway by NO and IM. PDE3 and PDE4 are two major cAMP-degrading isoenzymes in mesangial cells. IM inhibits PDE4. On the other hand, NO activates sGC, causing the generation and action of cGMP. Combined inhibition of PDE3 and PDE4 by cGMP and IM results in increased intracellular cAMP, activation of PKA and induction of CRE activity, leading to changes in cell behaviours (such as Cx43 expression and growth inhibition). The synergistic activation of cAMP signaling is further augmented by IM-elicited expression of iNOS and production of NO.

Possible Homo sapiens genes, matched automatically to the figure's text: PRKACA, PRKACG, PRKAR1A, PDE4C, PDE4D, PDE3A, PRKACB, SGCB, PDE4A, PDE4B, PRKAR1B, PRKAR2B, PDE3B, PRKAR2A
